Organism: Rattus norvegicus
Source: CORUM 5.0

Subunits:
Grin2a
Grin2b
Ptk2b
Src

Complex: Grin2a-Grin2b-Ptk2b-Src complex